HB-19 peptide
Homo sapiens, Comparative Toxicogenomics Database, MeSH C121944

HB-19 peptide results in increased secretion of protein:
- TIMP3 (PMID 23109338)
